Pathway figure: Metabolic Flux Between Unsaturated and Saturated Fatty Acids is Controlled by the FabA:FabB Ratio in the Fully Reconstituted Fatty Acid Biosynthetic Pathway of E. coli
Paper: Metabolic Flux Between Unsaturated and Saturated Fatty Acids is Controlled by the FabA:FabB Ratio in the Fully Reconstituted Fatty Acid Biosynthetic Pathway of E. coli. Xirui Xiao, et al. Biochemistry. ;52(46):10.1021/bi401116n. PMC3858588, F1
Text mining of the figure suggests these Homo sapiens genes: FAS, C1R, ACACA, MCAT, ACACB, C1S, C1QA, C1QC, WDTC1, C1QB

Caption: (A) The overall reaction scheme involving the acetyl-CoA carboxylase (ACC), the fatty acid synthase (FAS) and the thioesterase (TE). (B) Biotinylation of the biotin carboxyl carrier protein (AccB) is catalyzed by BirA. The resulting holo-AccB participates in ACC-catalyzed carboxylation of acetyl-CoA. (C) Production of saturated fatty acids from acetyl-CoA and malonyl-CoA, catalyzed by the 9-component FAS (FabA, FabB, FabD, FabF, FabG, FabH, FabI, FabZ, ACP) and the TE (TesA). (D) Unsaturated fatty acids are synthesized via the isomerization of a common intermediate, trans-2-decenoyl-ACP, in a reaction catalyzed by FabA, a dual-function isomerase and dehydratase. Subsequent elongation of the cis-3-decenoyl-ACP product traps the cis-olefin, leading to eventual release of monounsaturated fatty acids.
